# hsa-miR-6764-3p

Organism: Homo sapiens
Source: miRTarBase
Content: experimentally tested microRNA to target interactions; genes are those of the organism named

Weak evidence from HITS-CLIP, PMID 19536157 (6):
GYS1, THRA, PGM2L1, LSM10, F9, PDE1B

Weak evidence from HITS-CLIP, PMID 23313552 (4):
CNKSR3, HNRNPA1, HNRNPA1L2, WNK1

Weak evidence from HITS-CLIP, PMID 23824327 (12):
- C1R (complement C1r)
- EPHB3 (EPH receptor B3)
- FAM216B (family with sequence similarity 216 member B)
- FBXL16 (F-box and leucine rich repeat protein 16)
- GDE1 (glycerophosphodiester phosphodiesterase 1)
- MAGEB4 (MAGE family member B4)
- MED18 (mediator complex subunit 18)
- PDE3A (phosphodiesterase 3A)
- SLC27A4 (solute carrier family 27 member 4)
- SSBP2 (single stranded DNA binding protein 2)
- SYNRG (synergin gamma)
- THBS2 (thrombospondin 2)

Weak evidence from HITS-CLIP, PMID 27418678 (1):
- SEZ6 (seizure related 6 homolog)

Weak evidence from HITS-CLIP, PMID 28735896 (1):
- ANXA6 (annexin A6)

Weak evidence from PAR-CLIP, PMID 20371350 (1):
- ZNF268 (zinc finger protein 268)

Weak evidence from PAR-CLIP, PMID 21572407 (3):
SPTLC1 AKT1 NUCKS1

Weak evidence from PAR-CLIP, PMID 22012620 (8):
- PDF (peptide deformylase, mitochondrial)
- CACUL1 (CDK2 associated cullin domain 1)
- PATZ1 (POZ/BTB and AT hook containing zinc finger 1)
- IGF1R (insulin like growth factor 1 receptor)
- TXNL1 (thioredoxin like 1)
- RBM47 (RNA binding motif protein 47)
- PEX5L (peroxisomal biogenesis factor 5 like)
- RPS11 (ribosomal protein S11)

Weak evidence from PAR-CLIP, PMID 22100165 (4):
IHH, PNKD, POFUT1, ZNRF2

Weak evidence from PAR-CLIP, PMID 23446348 (5):
ZNF772, RTL8A, ARL5B, PAFAH1B2, SIX5

Weak evidence from PAR-CLIP, PMID 23592263 (4):
ABCC6, SF3B3, CCND1, ZNF148

Weak evidence from PAR-CLIP, PMID 26701625 (6):
CASTOR2 CLU HLA-C HMGA2 RBM20 ZNF461

Weak evidence from PAR-CLIP, PMID 27292025 (2):
- RTCB (RNA 2',3'-cyclic phosphate and 5'-OH ligase)
- MTRNR2L11 (MT-RNR2 like 11 (pseudogene))
